# 1-phosphatidylinositol 4,5-bisphosphate phosphodiesterase gamma-1 (PLCG1) (1-phosphatidylinositol 4,5-bisphosphate phosphodiesterase gamma-1, PLCG1, UniProt P19174)

Organism: Homo sapiens
EC: 3.1.4.11

## Reactions it takes part in
DPM2-KLK2-NGF complex + Tumor necrosis factor receptor superfamily member 16 (NGFR) => [NGF-NGFR complex:DPM2-KLK2-NGF complex:Tumor necrosis factor receptor superfamily member 16 (NGFR):1-phosphatidylinositol 4,5-bisphosphate phosphodiesterase gamma-1 (PLCG1):Lysophosphatidic acid receptor 4]
Tumor necrosis factor receptor superfamily member 16 (NGFR) + Beta-nerve growth factor + Kallikrein-2 (KLK2) + Dolichol phosphate-mannose biosynthesis regulatory protein (DPM2) => [NGF-NGFR complex:DPM2-KLK2-NGF complex:Tumor necrosis factor receptor superfamily member 16 (NGFR):1-phosphatidylinositol 4,5-bisphosphate phosphodiesterase gamma-1 (PLCG1):Lysophosphatidic acid receptor 4]
DPM2-KLK2-NGF complex + Tumor necrosis factor receptor superfamily member 16 (NGFR) => [DPM2-KLK2-NGF-NGFR complex:DPM2-KLK2-NGF complex:Tumor necrosis factor receptor superfamily member 16 (NGFR):Lysophosphatidic acid receptor 4:1-phosphatidylinositol 4,5-bisphosphate phosphodiesterase gamma-1 (PLCG1)]
DPM2-KLK2-NGF complex => [NGF-NGFR complex:DPM2-KLK2-NGF complex:Tumor necrosis factor receptor superfamily member 16 (NGFR):1-phosphatidylinositol 4,5-bisphosphate phosphodiesterase gamma-1 (PLCG1):Lysophosphatidic acid receptor 4]
1-phosphatidylinositol 4,5-bisphosphate phosphodiesterase gamma-1 (PLCG1) + Lysophosphatidic acid receptor 4 => [NGF-NGFR complex:DPM2-KLK2-NGF complex:Tumor necrosis factor receptor superfamily member 16 (NGFR):1-phosphatidylinositol 4,5-bisphosphate phosphodiesterase gamma-1 (PLCG1):Lysophosphatidic acid receptor 4]
DPM2-KLK2-NGF complex + Tumor necrosis factor receptor superfamily member 16 (NGFR) + 1-phosphatidylinositol 4,5-bisphosphate phosphodiesterase gamma-1 (PLCG1) + Lysophosphatidic acid receptor 4 => [NGF-NGFR complex:DPM2-KLK2-NGF complex:Tumor necrosis factor receptor superfamily member 16 (NGFR):1-phosphatidylinositol 4,5-bisphosphate phosphodiesterase gamma-1 (PLCG1):Lysophosphatidic acid receptor 4]
[NGF-NGFR complex:DPM2-KLK2-NGF complex:Tumor necrosis factor receptor superfamily member 16 (NGFR):1-phosphatidylinositol 4,5-bisphosphate phosphodiesterase gamma-1 (PLCG1):Lysophosphatidic acid receptor 4] + Water => PIP2
DPM2-KLK2-NGF-NGFR complex + Tumor necrosis factor receptor superfamily member 16 (NGFR) + 1-phosphatidylinositol 4,5-bisphosphate phosphodiesterase gamma-1 (PLCG1) + Lysophosphatidic acid receptor 4 => [DPM2-KLK2-NGF-NGFR complex:Dolichol phosphate-mannose biosynthesis regulatory protein (DPM2):Kallikrein-2 (KLK2):Beta-nerve growth factor:Tumor necrosis factor receptor superfamily member 16 (NGFR):1-phosphatidylinositol 4,5-bisphosphate phosphodiesterase gamma-1 (PLCG1):Lysophosphatidic acid receptor 4]
[DPM2-KLK2-NGF-NGFR complex:Dolichol phosphate-mannose biosynthesis regulatory protein (DPM2):Kallikrein-2 (KLK2):Beta-nerve growth factor:Tumor necrosis factor receptor superfamily member 16 (NGFR):1-phosphatidylinositol 4,5-bisphosphate phosphodiesterase gamma-1 (PLCG1):Lysophosphatidic acid receptor 4] + Water => PIP2

## Function
Mediates the production of the second messenger molecules diacylglycerol (DAG) and inositol 1,4,5-trisphosphate (IP3). Plays an important role in the regulation of intracellular signaling cascades. Becomes activated in response to ligand-mediated activation of receptor-type tyrosine kinases, such as PDGFRA, PDGFRB, FGFR1, FGFR2, FGFR3 and FGFR4. Plays a role in actin reorganization and cell migration.